Etaracizumab (USAN/INN)
KEGG drug D09342
Also called: Abegrin (TN)

[Properties]
* Formula: C6392H9908N1732O1996S42
* Exact mass: 144211.5312
* Mol weight: 144300.28
* Type: Monoclonal antibody

[Efficacy]
* Antineoplastic, Angiogenesis inhibitor, Anti-alpha-v-beta-3 antibody

[Targets]
* ITGAV/ITGB3

[Pathways of the targets]
* Focal adhesion (hsa04510)
* ECM-receptor interaction (hsa04512)
* Regulation of actin cytoskeleton (hsa04810)

[Classification]
* Target-based classification of drugs > Cell surface molecules and ligands > Cell adhesion molecules: other families > Integrins > ITGAV/ITGB3

[Comment]
* Treatment of metastatic melanoma, prostate cancer

[Cross-references]
* CAS: 892553-42-3
* PubChem: 96026022
* » Japanese version   » Back
